EC 2.3.1.206: 3,5,7-trioxododecanoyl-CoA synthase

Other names: olivetol synthase
Class: Transferases (EC 2.-.-.-) > Acyltransferases (EC 2.3.-.-) > Transferring groups other than amino-acyl groups (EC 2.3.1.-)
Reaction catalysed:
- hexanoyl-CoA + 3 malonyl-CoA + 3 H(+) = 3,5,7-trioxododecanoyl-CoA + 3 CO2 + 3 CoA
Rhea reactions: hexanoyl-CoA + 3 malonyl-CoA + 3 H(+) = 3,5,7-trioxododecanoyl-CoA + 3 CO2 + 3 CoA (RHEA:34119)
Comments:
- A polyketide synthase catalyzing the first committed step in the cannabinoids biosynthetic pathway of the plant Cannabis sativa.
- The enzyme was previously thought to also function as a cyclase, but the cyclization is now known to be catalyzed by EC 4.4.1.26.
Pathways recorded on its proteins:
- Secondary metabolite biosynthesis; terpenoid biosynthesis (2)

Swiss-Prot proteins (2 in 1 organisms):
- Cannabis sativa (Hemp) (Marijuana): OLS (B1Q2B6), PKSG4 (F1LKH8)
